Text mining of the figure suggests these Homo sapiens genes: TNF, FYN, TRADD, GAB2, TRAF2, RHO, SMS, PDK1, PTEN, BID, BAX
Text mining of the figure suggests these Mus musculus genes: Tnf, ag, Fyn, Tradd, Gab2, Traf2, ras, Rho, Sms, Pdk1, Pten, Bid, Bax, Spt

Caption: Sphingolipid signaling pathway from KEGG. The genes in red were the relevant overlapping targets shared between YHT and LUAD recurrence. Sphingolipid signaling pathway was related to cell survival proliferation, migration and cytoskeletal events.
Paper: Network Pharmacology and Experimental Verification to Explore the Potential Mechanism of Yin-Huo-Tang for Lung Adenocarcinoma Recurrence. Dianna Liu, et al. Drug Des Devel Ther. 2022;16:375-395. PMC8860994, F8
Pathway figure: Network Pharmacology and Experimental Verification to Explore the Potential Mechanism of Yin-Huo-Tang for Lung Adenocarcinoma Recurrence
